# T-box(Tyr) regulon

Organism: Bacillus subtilis subsp. subtilis str. 168
Source: RegPrecise 3
Regulator type: RNA regulatory element
Size: 2 genes in 2 operons
Method: comparative genomics reconstruction; positions are relative to the first gene's start codon

Regulated operons:
- tyrS. Element: TGAAAAGGTAAAGAT... at -288 (score 121.3). Genes: tyrS (BSU29670): Tyrosyl-tRNA synthetase (EC 6.1.1.1).
- tyrZ. Element: CATAAGCTTTGACGG... at -253 (score 136.5). Genes: tyrZ (BSU38460): Tyrosyl-tRNA synthetase (EC 6.1.1.1).

Biological process: Amino acid metabolism
Effector: Tyr-tRNA
Regulator family: RF00230
Regulog: T-box(Tyr) - Bacillales
